EC 2.7.1.48: uridine kinase (BRENDA) (part 3 of 3)

Tomoike, F.; Nakagawa, N.; Fukui, K.; Yano, T.; Kuramitsu, S.; Masui, R. Indispensable residue for uridine binding in the uridine-cytidine kinase family (2017), Biochem. Biophys. Rep., 11, 93-98 .
Organisms: Homo sapiens, Thermus thermophilus, Thermus thermophilus ATCC 27634, Thermus thermophilus DSM 579
Variants: H117Y (site-directed mutagenesis, the mutation results in a loss of uridine phosphorylation activity of the enzyme) [Homo sapiens]; Y93A (site-directed mutagenesis, the mutation restores the uridine kinase activity that has been lost in the wild-type enzyme) [Thermus thermophilus]; Y93C (site-directed mutagenesis, the mutation restores the uridine kinase activity that has been lost in the wild-type enzyme) [Thermus thermophilus]; Y93D (site-directed mutagenesis, the mutation restores the uridine kinase activity that has been lost in the wild-type enzyme) [Thermus thermophilus]; Y93E (site-directed mutagenesis, the mutation restores the uridine kinase activity that has been lost in the wild-type enzyme) [Thermus thermophilus]; Y93F (site-directed mutagenesis, the mutation restores the uridine kinase activity that has been lost in the wild-type enzyme) [Thermus thermophilus]; Y93G (site-directed mutagenesis, the mutation restores the uridine kinase activity that has been lost in the wild-type enzyme) [Thermus thermophilus]; Y93H (site-directed mutagenesis, the mutation restores the uridine kinase activity that has been lost in the wild-type enzyme) [Thermus thermophilus]; Y93I (site-directed mutagenesis, the mutation restores the uridine kinase activity that has been lost in the wild-type enzyme) [Thermus thermophilus]; Y93K (site-directed mutagenesis, inactive mutant) [Thermus thermophilus]; Y93L (site-directed mutagenesis, the mutation restores the uridine kinase activity that has been lost in the wild-type enzyme) [Thermus thermophilus]; Y93M (site-directed mutagenesis, the mutation restores the uridine kinase activity that has been lost in the wild-type enzyme) [Thermus thermophilus]; Y93N (site-directed mutagenesis, the mutation restores the uridine kinase activity that has been lost in the wild-type enzyme) [Thermus thermophilus]; Y93P (site-directed mutagenesis, the mutation restores the uridine kinase activity that has been lost in the wild-type enzyme) [Thermus thermophilus]; Y93Q (site-directed mutagenesis, the mutation restores the uridine kinase activity that has been lost in the wild-type enzyme) [Thermus thermophilus]; Y93R (site-directed mutagenesis, inactive mutant) [Thermus thermophilus]; Y93S (site-directed mutagenesis, the mutation restores the uridine kinase activity that has been lost in the wild-type enzyme) [Thermus thermophilus]; Y93T (site-directed mutagenesis, the mutation restores the uridine kinase activity that has been lost in the wild-type enzyme) [Thermus thermophilus]; Y93V (site-directed mutagenesis, the mutation restores the uridine kinase activity that has been lost in the wild-type enzyme) [Thermus thermophilus]; Y93W (site-directed mutagenesis, the mutation does not restore the uridine kinase activity that has been lost in the wild-type enzyme) [Thermus thermophilus]
Subunits: secondary structure analysis of enzyme ttCK, overview [Thermus thermophilus]
pH optimum: 7.2 (assay at) [Homo sapiens, Thermus thermophilus]
Temperature optimum: 25 °C (assay at) [Homo sapiens, Thermus thermophilus]
Crystal structure: analysis of cytidine-complex structure of hsUCK2 (PDB ID 1UEJ) [Homo sapiens]; purified recombinant Y93H ttCK in complex with cytidine and AMPPCP, X-ray diffraction structure determination and analysis at 2.49 A resolution [Thermus thermophilus]
Cloning: gene UCK2, recombinant expression of GST-tagged wild-type and mutant enzymes in Escherichia coli strain BL21(DE3) [Homo sapiens]; recombinant expression of wild-type and mutant enzymes in Escherichia coli strain Rosetta(DE3) [Thermus thermophilus]
Purification: recombinant GST-tagged wild-type and mutant enzymes from Escherichia coli strain BL21(DE3) by glutathione affinity chromatography [Homo sapiens]; recombinant wild-type and mutant enzymes from Escherichia coli strain Rosetta(DE3) by heat treatment at 70°C for 20 min, followed by hydrophobic interaction chromatography, and two different steps of gel filtration [Thermus thermophilus]
Names used: hsUCK2 [Homo sapiens]; ttCK [Thermus thermophilus]; UCK2 [Homo sapiens]; uridine-cytidine kinase 2 [Homo sapiens]

Malami, I.; Abdul, A.B. Involvement of the uridine cytidine kinase 2 enzyme in cancer cell death a molecular crosstalk between the enzyme and cellular apoptosis induction (2019), Biomed. Pharmacother., 109, 1506-1510 .
Organisms: Homo sapiens
Protein: UCK2 (Q9BZX2)
Natural substrates and products: ATP + cytidine -> ADP + CMP; ATP + cytidine -> ADP + CMP (the enzyme is responsible for the phosphorylation of uridine and cytidine to their corresponding monophosphate in a salvage pathway of pyrimidine nucleotides biosynthesis); ATP + uridine -> ADP + UMP; ATP + uridine -> ADP + UMP (the enzyme is responsible for the phosphorylation of uridine and cytidine to their corresponding monophosphate in a salvage pathway of pyrimidine nucleotides biosynthesis)
Substrates and products: ATP + 3'-ethynylcytidine -> ADP + 3'-ethynylcytidine 5'-monophosphate (i.e. 1-(3-C-ethynyl-beta-D-ribopentofuranosyl)cytosine); ATP + 3'-ethynylcytidine 5'-diphosphate -> ADP + 3'-ethynylcytidine 5'-triphosphate; ATP + 3'-ethynylcytidine 5'-monophosphate -> ADP + 3'-ethynylcytidine 5'-diphosphate; ATP + 3'-ethynyluridine -> ADP + 3'-ethynyluridine 5'-monophosphate (i.e. 1-(3-C-ethynyl-beta-D-ribopentofuranosyl)uridine); ATP + 3'-ethynyluridine 5'-diphosphate -> ADP + 3'-ethynyluridine 5'-triphosphate; ATP + 3'-ethynyluridine 5'-monophosphate -> ADP + 3'-ethynyluridine 5'-diphosphate; ATP + 3-deazauridine -> ADP + ?; ATP + 5-azacytidine -> ADP + ?; ATP + 5-fluorocytidine -> ADP + ?; ATP + 5-fluorouridine -> ADP + ?; ATP + 6-azauridine -> ADP + ?; ATP + cyclopentenyl cytosine -> ADP + ?; ATP + cyclopentenyl uracil -> ADP + ?
Inhibitors (-): CTP (feedback inhibition); UTP (feedback inhibition)
Function: drug target (inhibition of enzyme (UCK2) induces nucleolar stress, probably by depleting nucleotide biosynthesis, thereby destabilising ribosomal biogenesis and subsequently causing cancer cell arrest and apoptotic cell death induction); malfunction (probable ribosomal stress condition during inhibition of the UCK2 enzyme, overview. The released and subsequent activation of p53 leads towards apoptosis induction); metabolism (UCK2 is feedback inhibited by UTP and CTP to adjust cellular needs and prevent overproduction of the nucleotides. In the course of cancer cell proliferation, these nucleotides are continuously synthesized to sustain protein synthesis. During gene degradation, some NMPs are released and recycled via the salvage pathway by the action of UCK2, thereby facilitating the prevention of energy loss and the waste of valuable precursors. Molecular crosstalks between UCK2 and cell death, the role of ribosomal proteins, MDM2 and p53 in regulation of cell death, and the role of UCK2 in regulation of cell death); metabolism (the enzyme is responsible for the phosphorylation of uridine and cytidine to their corresponding monophosphate in a salvage pathway of pyrimidine nucleotides biosynthesis); physiological function (UCK2 is responsible for the phosphorylation of uridine and cytidine to their corresponding monophosphate in a salvage pathway of pyrimidine nucleotides biosynthesis. Uridine-cytidine kinase 2 (UCK2) is linked to cell apoptosis induction. Molecular crosstalk involving UCK2 protein and cancer cell death through cell cycle arrest and triggering of apoptosis involving proteins, MDM2 and the subsequent activation of p53. UCK2 is also involved in the phosphorylation of ribonucleoside analogues, 5-azacytidine, cyclopentenyl cytosine/uracil, 5-fluorocytidine, 6-azauridine, 3-deazauridine, 5-fluorouridine as well as ethynyl cytidine and uridine. These cytotoxic drugs depends on the action of the UCK2 enzyme to sequentially transformed into nucleoside 5'-triphosphate, thereby interfering with gene synthesis vital for metabolic processes required for cancer cell growth and maintenance)
Localisation: cytosol
Source tissue: carcinoma cell; isoenzyme UCK2 (but not UCK1) is most abundantly overexpressed in numerous tumour cells; placenta
Application: medicine (role of UCK2-dependant nucleoside analogues in cancer therapy, overview. Nucleoside antimetabolites are amongst the most important chemotherapeutic agents currently used or under clinical trials against several cancers. This included the important clinically used nucleoside analogue, 5-fluorouracil. UCK2 is also involved in the phosphorylation of ribonucleoside analogues, 5-azacytidine, cyclopentenyl cytosine/uracil, 5-fluorocytidine, 6-azauridine, 3-deazauridine, 5-fluorouridine as well as ethynyl cytidine and uridine. To exert their pharmacological actions, these cytotoxic drugs depend on the action of the UCK2 enzyme to sequentially transform them into nucleoside 5'-triphosphate, thereby interfering with gene synthesis vital for metabolic processes required for cancer cell growth and maintenance)
Names used: UCK2; uridine cytidine kinase 2

Okesli-Armlovich, A.; Gupta, A.; Jimenez, M.; Auld, D.; Liu, Q.; Bassik, M.C.; Khosla, C. Discovery of small molecule inhibitors of human uridine-cytidine kinase 2 by high-throughput screening (2019), Bioorg. Med. Chem. Lett., 29, 2559-2564 .
Organisms: Homo sapiens
Protein: UCK2 (Q9BZX2)
Natural substrates and products: ATP + 3'-C-ethynylcytidine => ADP + 3'-C-ethynylcytidine 5'-phosphate (i.e. 1-(3-C-ethynyl-beta-D-ribopentofuranosyl)cytosine); ATP + 3'-C-ethynylcytidine 5'-diphosphate -> ADP + 3'-C-ethynylcytidine 5'-triphosphate; ATP + 3'-C-ethynylcytidine 5'-phosphate -> ADP + 3'-C-ethynylcytidine 5'-diphosphate; ATP + 3'-C-ethynyluridine -> ADP + 3'-C-ethynyluridine 5'-phosphate (i.e. 1-(3-C-ethynyl-beta-D-ribopentofuranosyl)uridine); ATP + 3'-C-ethynyluridine 5'-diphosphate -> ADP + 3'-C-ethynyluridine 5'-triphosphate; ATP + 3'-C-ethynyluridine 5'-phosphate -> ADP + 3'-C-ethynyluridine 5'-diphosphate; ATP + cytidine -> ADP + CMP; ATP + uridine -> ADP + UMP
Metals and ions: Mg2+ (required)
Inhibitors (-): (1E)-[[4-(4-tert-butylphenyl)-5-cyano-6-hydroxypyrimidin-2-yl]sulfanyl]-N-(2-methoxyphenyl)ethanimidic acid; (1Z)-[([5-[(4-fluorophenyl)methyl]-7-oxo-6,7-dihydro-3H-[1,2,3]triazolo[4,5-d]pyrimidin-3-yl]methyl)sulfanyl]-N-(2-methylphenyl)ethanimidic acid; 2-[(5-cyano-4-hydroxy-6-phenylpyrimidin-2-yl)sulfanyl]-N-(4-ethylphenyl)acetamide; 2-[[1-(4-fluorophenyl)-4-oxo-5H-pyrazolo[3,4-d]pyrimidin-6-yl]sulfanyl]-N-[2-(trifluoromethyl)phenyl]acetamide; 2-[[4-(4-tert-butylphenyl)-5-cyano-6-hydroxypyrimidin-2-yl]sulfanyl]-N-(4-chlorophenyl)acetamide; 3-(2-[[9-methoxy-2-(4-methylphenyl)-5H-[1]benzopyrano[2,3-d]pyrimidin-4-yl]sulfanyl]acetamido)benzoic acid; 3-(2-[[9-methyl-2-(4-methylphenyl)-5H-[1]benzopyrano[2,3-d]pyrimidin-4-yl]sulfanyl]acetamido)benzoic acid; 3-[[2-[[2-(4-fluorophenyl)-5H-chromeno[2,3-d]pyrimidin-4-yl]sulfanyl]acetyl]amino]benzoic acid; 4-(2-[[9-methyl-2-(4-methylphenyl)-5H-[1]benzopyrano[2,3-d]pyrimidin-4-yl]sulfanyl]acetamido)benzoic acid; 4-[[2-[[2-(4-methoxyphenyl)-5H-chromeno[2,3-d]pyrimidin-4-yl]sulfanyl]acetyl]amino]benzoic acid; ATP (noncompetitive); ethanimidic acid; establishment and miniaturization of an in vitro assay for UCK2 activity and high-throughput screen against an about 40,000-compound library to generate drug-like leads. Analysis of the structures, activities, and modes of inhibition of the most promising hits, overview. Non-competitive UCK2 inhibitors are identified which are able to suppress nucleoside salvage in cells both in the presence and absence of dihydroorotate dehydrogenase (DHODH) inhibitors. No inhibition by 2-[[9-methyl-2-(4-methylphenyl)-5H-[1]benzopyrano[2,3-d]pyrimidin-4-yl]sulfanyl]-N-phenylacetamide, and (1Z)-N-(4-fluorophenyl)[([5-[(4-fluorophenyl)methyl]-7-oxo-6,7-dihydro-3H-[1,2,3]triazolo[4,5-d]pyrimidin-3-yl]methyl)sulfanyl]ethanimidic acid; N-(3,5-dimethylphenyl)-2-[([5-[(4-fluorophenyl)methyl]-7-oxo-2,5,6,7-tetrahydro-3H-[1,2,3]triazolo[4,5-d]pyrimidin-3-yl]methyl)sulfanyl]acetamide (inhibits 3'-ethynylcytidine 5'-triphosphate (5-EU) salvage by about 40% at 0.05 mM); N-(4-bromophenyl)-2-[[1-(4-fluorophenyl)-4-hydroxy-1H-pyrazolo[3,4-d]pyrimidin-6-yl]sulfanyl]acetamide; uridine (noncompetitive)
Ki: 0.0038 mM for 4-(2-[[9-methyl-2-(4-methylphenyl)-5H-[1]benzopyrano[2,3-d]pyrimidin-4-yl]sulfanyl]acetamido)benzoic acid (pH 8.5, temperature not specified in the publication); 0.012-0.031 mM for ATP (dependent on the assay method, pH 8.5, temperature not specified in the publication); 0.013-0.05 mM for uridine (dependent on the assay method, pH 8.5, temperature not specified in the publication); 0.1372 mM for (1Z)-[([5-[(4-fluorophenyl)methyl]-7-oxo-6,7-dihydro-3H-[1,2,3]triazolo[4,5-d]pyrimidin-3-yl]methyl)sulfanyl]-N-(2-methylphenyl)ethanimidic acid (pH 8.5, temperature not specified in the publication)
IC50: 0.0092-0.0166 mM for N-(4-bromophenyl)-2-[[1-(4-fluorophenyl)-4-hydroxy-1H-pyrazolo[3,4-d]pyrimidin-6-yl]sulfanyl]acetamide (22°C, 20 mM HEPES (pH 7.2), 100 mM KCl, 2 mM MgCl2, 6-300 microM ATP, 6-300 microM uridine, 1-10 nanoM enzyme UCK2); 0.0164 mM for N-(4-bromophenyl)-2-[[1-(4-fluorophenyl)-4-hydroxy-1H-pyrazolo[3,4-d]pyrimidin-6-yl]sulfanyl]acetamide (pH 8.5, temperature not specified in the publication); 0.0189-0.048 mM for N-(3,5-dimethylphenyl)-2-[([5-[(4-fluorophenyl)methyl]-7-oxo-2,5,6,7-tetrahydro-3H-[1,2,3]triazolo[4,5-d]pyrimidin-3-yl]methyl)sulfanyl]acetamide (22°C, 20 mM HEPES (pH 7.2), 100 mM KCl, 2 mM MgCl2, 6-300 microM ATP, 6-300 microM uridine, 1-10 nanoM enzyme UCK2); 0.031 mM for ATP (pH 8.5, temperature not specified in the publication); 0.048 mM for N-(3,5-dimethylphenyl)-2-[([5-[(4-fluorophenyl)methyl]-7-oxo-2,5,6,7-tetrahydro-3H-[1,2,3]triazolo[4,5-d]pyrimidin-3-yl]methyl)sulfanyl]acetamide (pH 8.5, temperature not specified in the publication); 0.05 mM for uridine (pH 8.5, temperature not specified in the publication)
KM: 0.061 mM for uridine (pH 8.5, temperature not specified in the publication); 0.062 mM for ATP (pH 8.5, temperature not specified in the publication)
Function: physiological function (the pyrimidine salvage enzyme uridine-cytidine kinase 2 (UCK2) is necessary for uridine salvage. Biological significance of UCK2 in the uridine salvage is measured by incorporating exogenous 5-ethynyl-uridine (5-EU) specifically into cellular RNA)
Localisation: cytosol
Source tissue: carcinoma cell (UCK2 is differentially expressed in many cancer tissues and in cells subjected to viral infection); K-562 cell (UCK2 is the predominant UCK isozyme expressed in K562 cells)
Subunits: tetramer (4 * 29000, UCK2 forms a tetramer in its active state)
pH optimum: 8.5 (assay at)
Cloning: gene UCK2, recombinant expression of C-terminally His6-tagged enzyme in Escherichia coli
Purification: recombinant C-terminally His6-tagged enzyme from Escherichia coli by nickel affinity chromatography followed by ion-exchange chromatography
Names used: UCK2; uridine-cytidine kinase 2; uridine/cytidine kinase

Tanaka, W.; Shoji, M.; Tomoike, F.; Ujiie, Y.; Hanaoka, K.; Harada, R.; Kayanuma, M.; Kamiya, K.; Ishida, T.; Masui, R.; Kuramitsu, S.; Shigeta, Y. Molecular mechanisms of substrate specificities of uridine-cytidine kinase (2016), Biophys. Physicobiol., 13, 77-84 .
Organisms: Thermus thermophilus, Thermus thermophilus ATCC 27634, Thermus thermophilus DSM 579
Protein: udk (Q5SKR5) [Thermus thermophilus, Thermus thermophilus ATCC 27634, Thermus thermophilus DSM 579]
Natural substrates and products: ATP + cytidine -> ADP + CMP [Thermus thermophilus, Thermus thermophilus DSM 579, Thermus thermophilus ATCC 27634]
Substrates and products: ATP + uridine -> ADP + UMP (Y93 mutants) [Thermus thermophilus, Thermus thermophilus DSM 579, Thermus thermophilus ATCC 27634]; molecular mechanisms of substrate specificities of uridine-cytidine kinase, overview [Thermus thermophilus, Thermus thermophilus DSM 579, Thermus thermophilus ATCC 27634]
Metals and ions: Mg2+ (required) [Thermus thermophilus]
KM: reaction kinetics and thermodynamics of wild-type and Y93 mutant enzymes, overview [Thermus thermophilus]
Function: malfunction (UCK from Thermus thermophilus HB8 loses catalytic activity on uridine due to lack of a substrate binding ability and possesses an unusual amino acid, i.e. tyrosine 93 (Tyr93) at the binding site, whereas histidine (His) is located in the other UCKs. Mutagenesis experiments reveal that a replacement of Tyr93 by His or glutamine (Gln) recovers catalytic activity on uridine) [Thermus thermophilus]; molecular dynamics simulations on the wild-type Thermus thermophilus enzyme, two mutant ttCKs, and a human UCK bound to cytidine and three protonation forms of uridine to elucidate their substrate specificity, overview. Three residues, Tyr88, Tyr/His/Gln93 and Arg152 in ttCKs, are important for recognizing the substrates. Arg152 contributes to induce a closed form of the binding site to retain the substrate, and the N3 atom of uridine needs to be deprotonated. Although Tyr88 tightly binds cytidine, it does not sufficiently bind uridine because of lack of the hydrogen bonding. His/Gln93 complements the interaction of Tyr88 and raises the affinity of ttCK to uridine. The crucial distinction between Tyr and His or Gln is a role in the hydrogen-bonding network. Therefore, the ability to form both hydrogen-bonding donor and acceptor is required to bind both uridine and cytidine. Residue interactions and kinetics. Tyr59 and Phe90 form Pi-Pi stackings and CH-Pi interaction with cytidine, and Ile113 interacts with cytidine via a hydrophobic interaction. Tyr88, His93, and Arg152 form hydrogen bonds with the cytidine base moiety, and Asp60 and Arg142 anchor the ribose moiety, role of His/Gln93 in complementing the interaction between Tyr88 and the substrate [Thermus thermophilus]; physiological function (in contrast to other UCK enzymes, UCK of Thermus thermophilus HB8 (ttCK) phosphorylates only cytidine) [Thermus thermophilus]
Variants: Y93H (site-directed mutagenesis, the mutant enzyme shows restored activity on uridine in contrast to the wild-type enzyme. The mutant has higher binding affinities to cytidine than the wild-type) [Thermus thermophilus]; Y93Q (site-directed mutagenesis, the mutant enzyme shows restored activity on uridine in contrast to the wild-type enzyme. The mutant has higher binding affinities to cytidine than the wild-type) [Thermus thermophilus]
Names used: ttCK [Thermus thermophilus]; UCK [Thermus thermophilus]; uridine-cytidine kinase [Thermus thermophilus]

Mohamed, M.; Dirar, A.; Hamdoun, S. Discovery of two diacetylene glycosides as human uridine-cytidine kinase 2 inhibitors An in silico approach (2016), J. Appl. Pharm. Sci., 6, 034-039 .
Organisms: Homo sapiens
Protein: UCK2 (Q9BZX2)
Natural substrates and products: ATP + cytidine -> ADP + CMP; ATP + uridine -> ADP + UMP
Metals and ions: Mg2+ (required)
Inhibitors (-): bhutkesoside A (isolated from Ligusticopsis wallichiana (Apiaceae). Hydrophobic interactions are predicted for bhutkesoside A with Phe83); bhutkesoside B (isolated from Ligusticopsis wallichiana (Apiaceae). Bhutkesoside B is estimated to inhibit UCK2 protein by binding to the catalytic active site of ATP, thus inhibiting ATP from binding to its active site in the UCK2 protein. Hydrophobic interactions are predicted for bhutkesoside B with Ala30); discovery of two diacetylene glycosides as human uridine-cytidine kinase 2 inhibitors, in an in silico approach. Molecular ligand-protein docking, using uridine-cytidine kinase 2 structure PDB ID 1UDW. Druggability likeliness property of Bhutkesoside A and Bhutkesoside B as GPCR ligands, ion channel modulators (ICM), kinase inhibitors (KI), nuclear receptor ligands (NRL), protease inhibitors (PI) and enzyme inhibitors (EI) are studied, and results are retrieved as bioactivity scores, overview
Names used: UCK2; uridine-cytidine kinase 2

Shen, G.; He, P.; Mao, Y.; Li, P.; Luh, F.; Ding, G.; Liu, X.; Yen, Y. Overexpression of uridine-cytidine kinase 2 correlates with breast cancer progression and poor prognosis (2017), J. Breast Cancer, 20, 132-141 .
Organisms: Homo sapiens
Protein: UCK2 (Q9BZX2)
Natural substrates and products: ATP + cytidine -> ADP + CMP; ATP + uridine -> ADP + UMP
Metals and ions: Mg2+ (required)
Function: malfunction (overexpression of uridine-cytidine kinase 2 correlates with breast cancer progression and poor prognosis. UCK2, along with other genes involved in the 5-FU anabolic pathway, produces a phenotype of cell sensitivity to 5-FU folxadlowing knockdown); physiological function (uridine-cytidine kinase (UCK) 2 is a rate-limiting enzyme involved in the salvage pathway of pyrimidine-nucleotide biosynxadthesis. Isozyme UCK2 is overexpressed in many types of cancer and may play a crucial role in activating antitumor prodrugs in human cancer cells. The isozyme catalyzes the phosphorylation of urixaddine and cytidine to form uridine monophosphate (UMP) and cytidine monophosphate (CMP) with efficiency 15 to 20fold higher than that of ubiquitously expressed isozyme UCK1)
Localisation: cytosol
Source tissue: breast cancer cell (analysis of the correlation between UCK2 gene expression and breast cancer survival, overview); analysis of the differential expression of UCK2 gene in breast cancer tissues, overview; testis
Cloning: gene UCK2, located on chromosome 1q22-23.2, i.e. human testis-specific gene TSA903, enzyme expression analysis
Application: diagnostics (prognostic significance of UCK2 gene in patients with breast cancer. UCK2 is required for chexadmosensitivity)
Names used: UCK2; uridine-cytidine kinase 2

Meinsma, R.; van Kuilenburg, A.B. Purification, activity, and expression levels of two uridine-cytidine kinase isoforms in neuroblastoma cell lines (2016), Nucleosides Nucleotides Nucleic Acids, 35, 613-618 .
Organisms: Homo sapiens
Protein: UCK2 (Q9BZX2), UCK1 (Q9HA47)
Natural substrates and products: ATP + cytidine -> ADP + CMP; ATP + uridine -> ADP + UMP
Substrates and products: uridine-cytidine kinase (UCK) catalyzes the phosphorylation of uridine, cytidine, and several pyrimidine ribonucleoside analogues
Metals and ions: Mg2+ (required)
KM: steady-state kinetics; 0.1 mM for cytidine (recombinant isozyme UCK2, pH 7.6, 37°C); 0.13 mM for uridine (recombinant isozyme UCK2, pH 7.6, 37°C); 4 mM for cytidine (recombinant isozyme UCK1, pH 7.6, 37°C); 5.1 mM for uridine (recombinant isozyme UCK1, pH 7.6, 37°C)
kcat/KM: 0.59 mM-1 s-1 for uridine (recombinant isozyme UCK1, pH 7.6, 37°C); 0.69 mM-1 s-1 for cytidine (recombinant isozyme UCK1, pH 7.6, 37°C); 210 mM-1 s-1 for cytidine (recombinant isozyme UCK2, pH 7.6, 37°C); 470 mM-1 s-1 for uridine (recombinant isozyme UCK2, pH 7.6, 37°C)
Source tissue: FISK cell; IMR-32 cell; NASS cell; neuroblastoma cell (generation of a specific antibody against UCK1 and analysis of expression of both UCK isoforms 1 and 2 in a panel of neuroblastoma cell lines, overview. No differences are observed for UCK1 and UCK2 expression between MYCN-single copy cell lines and MYCN-amplified neuroblastoma cell lines); SH-SY5Y cell; SJNB-10 cell; SJNB-8 cell; SK-N-BE(2) cell; SK-N-SH cell; Tet21N cell
Subunits: x * 29000, recombinant isozyme UCK2, SDS-PAGE; x * 31000, recombinant isozyme UCK1, SDS-PAGE
pH optimum: 7.6 (assay at)
Temperature optimum: 37 °C (assay at)
Cloning: gene UCK1, recombinant expression of N-terminally His-tagged isozyme in Escherichia coli strain BL21(DE3); gene UCK2, recombinant expression of N-terminally His-tagged isozyme in Escherichia coli strain BL21(DE3)
Purification: recombinant N-terminally His-tagged isozyme UCK1 from Escherichia coli strain BL21(DE3) by nickel affinity chromatography and gel filtration; recombinant N-terminally His-tagged isozyme UCK2 from Escherichia coli strain BL21(DE3) by nickel affinity chromatography and gel filtration
Names used: UCK1; UCK2; uridine-cytidine kinase

Sarkisjan, D.; Julsing, J.R.; Smid, K.; de Klerk, D.; van Kuilenburg, A.B.; Meinsma, R.; Lee, Y.B.; Kim, D.J.; Peters, G.J. The cytidine analog fluorocyclopentenylcytosine (RX-3117) is activated by uridine-cytidine kinase 2 (2016), PLoS ONE, 11, e0162901 .
Organisms: Homo sapiens
Protein: UCK2 (Q9BZX2)
Natural substrates and products: ATP + cytidine -> ADP + CMP; ATP + uridine -> ADP + UMP
Substrates and products: ATP + 4-amino-1-[(1S,4R,5S)-2-fluoro-4,5-dihydroxy-3-(hydroxymethyl)cyclopent-2-en-1-yl]pyrimidin-2(1H)-one => ADP + [(3S,4S,5R)-3-(4-amino-2-oxopyrimidin-1(2H)-yl)-2-fluoro-4,5-dihydroxycyclopent-1-en-1-yl]methyl phosphate; ATP + fluorocyclopentenylcytosine -> ? (an orally available cytidine analogue, RX-3117)
Metals and ions: Mg2+ (required)
Function: physiological function (enzyme activity in two panels of tumor cell lines and xenograft cells correlated only with UCK2-mRNA expression, but not with UCK1-mRNA. Moreover, accumulation of RX-3117 nucleotides correlates with UCK2 expression)
Source tissue: A-549 cell; enzyme activity in two panels of tumor cell lines and xenograft cells correlated only with UCK2-mRNA expression, but not with UCK1-mRNA. Moreover, accumulation of RX-3117 nucleotides correlates with UCK2 expression; SW-1573 cell
Variants: enzyme silencing by transfection of A549 and SW1573 cell lines with UCK-siRNAs. Transfection of UCK1-siRNA efficiently downregulates UCK1-mRNA, but not UCK2-mRNA expression, and does not affect sensitivity to RX-3117. Transfection of UCK2-siRNA completely downregulates UCK2-mRNA and protein and protects both A549 and SW1573 against RX-3117
Application: drug development (RX-3117, an orally available cytidine analogue, is activated by UCK2 which may be used to select patients potentially sensitive to RX-3117)
Names used: uridine-cytidine kinase 2

Yu, S.; Li, X.; Guo, X.; Zhang, H.; Qin, R.; Wang, M. UCK2 upregulation might serve as an indicator of unfavorable prognosis of hepatocellular carcinoma (2019), IUBMB Life, 71, 105-112 .
Organisms: Homo sapiens
Protein: UCK2 (Q9BZX2), UCK1 (Q9HA47), UCKL1 (Q9NWZ5)
Expression: up-regulated (the enzyme (UCK2) is significantly upregulated in hepatocellular carcinoma tissues compared to adjacent normal tissues); up-regulated (the enzyme (UCK2) is significantly upregulated in the deceased group and the recurrence group, compared to the control groups); up-regulated (UCKL1 is significantly upregulated in hepatocellular carcinoma tissues compared to adjacent normal tissues)
Source tissue: hepatoma cell; hepatoma cell (UCK2 is significantly upregulated in hepatocellular carcinoma tissues compared to adjacent normal tissues); hepatoma cell (UCKL1 is significantly upregulated in hepatocellular carcinoma tissues compared to adjacent normal tissues)
Application: diagnostics (increased UCK2 expression is an independent prognostic indicator of shorter overall survival and recurrence-free survival. UCK2 upregulation might serve as an indicator of unfavorable prognosis of hepatocellular carcinoma)
Names used: UCK1; UCK2; UCKL1